Pathway figure: Insights on how the Mycobacterium tuberculosis heme uptake pathway can be used as a drug target
Paper: Insights on how the Mycobacterium tuberculosis heme uptake pathway can be used as a drug target. Cedric P Owens, et al. Future Med Chem. ;5(12):10.4155/fmc.13.109. PMC3838433, F2

Caption: Within the iron uptake pathway, IrtAB [,] and Esx-3 [] are thought to be involved in iron-mycobactin retrieval, while MmpS4/L4 and MmpS5/L5 are thought to be involved in mycobactin export []. Within the heme uptake pathway, Rv0203 may function as a hemophore, MmpL3 and MmpL11 are the proposed heme transport proteins and MhuD is the heme-degrading protein.
